Reaction: butan-2-one (MNXM146122) + NADP(+) (MNXM5) = H(+) (MNXM1) + but-3-en-2-one (MNXM7139) + NADPH (MNXM738702)
Mass and charge balanced.

The same reaction in each source database:
- MetaCyc: but-3-en-2-one + NADPH + H+ => butan-2-one + NADP+
- Rhea: butan-2-one + NADP(+) = but-3-en-2-one + NADPH + H(+)
- ModelSEED: NADPH + H+ + 1-buten-3-one = NADP + MEK

Names: RXN-12293.c; RXN-12293.d
EC numbers: 1.3.1; 1.3.1.-
Source identifiers: MetaCyc RXN-12293, Rhea 66440, ModelSEED rxn22752, ModelSEED rxn22753
MetaNetX MNXR117470
